# 16S rRNA (cytosine1402-N4)-methyltransferase
KEGG ortholog K03438
Symbol: mraW, rsmH
EC: 2.1.1.199

## Functional classification
  KEGG Orthology (KO) > Brite Hierarchies > Protein families: genetic information processing > Ribosome biogenesis
  Enzymes > 2. Transferases > 2.1  Transferring one-carbon groups > 2.1.1  Methyltransferases > 2.1.1.199  16S rRNA (cytosine1402-N4)-methyltransferase
  Ribosome biogenesis > Prokaryotic type > rRNA modification factors > 16S rRNA modification factors

## Genes in model organisms
  Escherichia coli K-12 MG1655: rsmH
  Bacillus subtilis subsp. subtilis 168: mraW
  Mycobacterium tuberculosis H37Rv: Rv2165c
  Pseudomonas aeruginosa PAO1: PA4420
  Synechocystis sp. PCC 6803: sll1144

## Cross-references
  COG: COG0275
  GO: 0071424

## References
  Kimura S and Suzuki T. Fine-tuning of the ribosomal decoding center by conserved methyl-modifications in the Escherichia coli 16S rRNA. Nucleic Acids Res 38:1341-52 (2010) doi:10.1093/nar/gkp1073
